# CAVIN3
Organism: Homo sapiens
Identifier: Q969G5
Protein name: Caveolae-associated protein 3

Regulation collected from pathway and interaction resources:
Signalling regulators without a cited paper, each activates CAVIN3: CD58 [KEGG]
Binding partners, no direction known: CAV1 [HINT, IntAct; PMID 19262564, 24013648]; CAVIN1 [HINT, HuRI, IntAct; PMID 24013648, 33961781, 32296183]; MRFAP1 [HINT, HuRI, IntAct; PMID 33961781, 32296183]; MRFAP1L1 [HINT, HuRI, IntAct; PMID 33961781, 25416956, 32296183]; TPM3 [HINT, HuRI, IntAct; PMID 33961781, 32296183]

Intercellular roles and location: intracellular, intracellular intercellular related